Curated chemical-gene interactions, Comparative Toxicogenomics Database
Organism: Cricetinae gen. sp.

The compound results in increased expression of mRNA:
- DDIT3 (PMID 9325024)

Compound: Dust (MeSH D004391)
